A KEGG ortholog group

Name of this ortholog: naringenin 8-dimethylallyltransferase
KEGG ortholog K28823
Symbol: N8DT
EC: 2.5.1.70
